deacylketoconazole
Homo sapiens, Comparative Toxicogenomics Database, MeSH C035996

Deacylketoconazole results in decreased expression of mRNA:
- HAMP, SAA1 (PMID 17966066)
